MNXR188053: reaction in the MetaNetX namespace

Reaction: glutathione + (E)-4-hydroxyphenylacetaldehyde oxime + Reduced flavin + O2 = Flavin + (Z)-1-(glutathion-S-yl)-N-hydroxy-2-(4-hydroxyphenyl)ethan-1-imine + 2 H2O
Not balanced or not checked.
Compounds:
- glutathione (MNXM490899; chebi:57925), C10H16N3O6S, charge -1, SMILES [NH3+][C@@H](CCC(=O)N[C@@H](CS)C(=O)NCC(=O)[O-])C(=O)[O-]
- (E)-4-hydroxyphenylacetaldehyde oxime (MNXM725973; chebi:15666), C8H9NO2, charge 0, SMILES O/N=C/CC1=CC=C(O)C=C1
- Reduced flavin (MNXM728242; seedM:cpd21035), C12H11N4O2*, charge 0, SMILES [*]N1C2=CC(C)=C(C)C=C2NC2C(=O)NC(=O)N=C21
- O2 (MNXM735438; chebi:15379), O2, charge 0, SMILES O=O
- Flavin (MNXM729101; seedM:cpd11630), C12H9N4O2*, charge 0, SMILES [*]N1C2=CC(C)=C(C)C=C2N=C2C(=O)NC(=O)N=C21
- (Z)-1-(glutathion-S-yl)-N-hydroxy-2-(4-hydroxyphenyl)ethan-1-imine (MNXM818488; metacycM:CPD-20051), C18H23N4O8S, charge -1, SMILES [NH3+][C@@H](CCC(=O)N[C@@H](CS/C(CC1=CC=C(O)C=C1)=N\O)C(=O)NCC(=O)[O-])C(=O)[O-]
- H2O (WATER; mnx:WATER), H2O, charge 0, SMILES [H]O[H]

The same reaction in each source database:
- ModelSEED rxn48530: O2 + GSH + (E)-4-Hydroxyphenylacetaldehyde-oxime + Reduced flavin = 2 H2O + H+ + Flavin + (E)-1-(glutathion-S-yl)-N-hydroxy-2-(4-hydroxyphenyl)ethan-1-imine
